HSPA2 (Homo sapiens): relations recorded in Comparative Toxicogenomics Database
This database curates links between chemicals and genes. Its gene-to-gene pairs are inferred by rule, often only because both genes are linked to the same chemical, so the cited papers may not show a direct effect.

HSPA2 has its expression controlled by FGF2 [PMID 37664457]; INS [PMID 28628672]; NAT10 [PMID 35877022]; NOG [PMID 27188386]; NQO1 [PMID 21034357].
HSPA2 has its state changed by ABCB1 [PMID 15112361, 21798748]; SLC22A1 [PMID 21798748, 24947867]; SLCO1A2 [PMID 21798748, 24947867]; SLCO1B1 [PMID 21798748, 24947867]; SLCO1B3 [PMID 21798748, 24947867]; SLCO2A1 [PMID 21798748, 24947867]; SLCO2B1 [PMID 21798748, 24947867]; SLCO5A1 [PMID 21798748, 24947867].
HSPA2 is affected by 1,1,1-Trichloro-2-(o-chlorophenyl)-2-(p-chlorophenyl)ethane [PMID 18204070]; 1-chloro-2,4-dinitrobenzene; 17beta-hydroxy-5alpha-androstan-3-one [PMID 29581250]; 2,2',4,4'-Tetrabromodiphenyl ether [PMID 19095052]; 2,3,7,8-tetrachlorodibenzodioxine [PMID 12377990, 16039398, 19901195, 29704546]; 2,6-dichloroindophenol [PMID 21034357]; 3-isobutyl-1-methyl-7H-xanthine [PMID 28628672]; 4-hydroxynon-2-enal [PMID 12419474]; 4-hydroxyphenyl retinamide [PMID 15958647]; 4-phenylbutyric acid [PMID 14583596]; 5-fluorouracil [PMID 16101138]; Arsenic [PMID 32525701]; Arsenic Trioxide [PMID 25419056, 28755286, 29288301]; Bisphenol B [PMID 34186270]; CH-223191 [PMID 29704546]; Copper [PMID 30911355]; Cuprizon [PMID 34122009]; D-penicillamine [PMID 22843330]; Delta(9)-tetrahydrocannabinol [PMID 18454173]; Gold [PMID 36057382]; N(alpha)-methyl-L-tryptophan [PMID 31054353]; N-nitrosodiethylamine [PMID 21527772]; Nor-9-carboxy-delta9-THC [PMID 30521419]; afimoxifene [PMID 19901195]; aflatoxin B1 [PMID 28458013].
HSPA2 is affected by alpha phellandrene [PMID 25075043]; amphotericin B [PMID 28534445]; antimycin A [PMID 33512557]; aristolochic acid A [PMID 33212167]; arsenite(3-) [PMID 23974009]; azoxystrobin [PMID 33512557]; benzo[a]pyrene [PMID 19770486, 20064835, 20106945, 21632981, 27901495]; bis(2-ethylhexyl) phthalate [PMID 31163220]; bisphenol A [PMID 29275510, 32156529, 34186270]; bisphenol F [PMID 34186270]; cadmium atom [PMID 35301059]; cadmium dichloride [PMID 23828170]; cannabidiol [PMID 28025562, 33244087, 34122009]; carbamazepine [PMID 25979313]; carbonyl cyanide p-trifluoromethoxyphenylhydrazone [PMID 16039398]; chelator [PMID 30911355]; chromium(6+) [PMID 30690063]; cisplatin [PMID 22023808, 27392435, 33545341]; copper(II) sulfate [PMID 19549813, 29288301]; cyclosporin A [PMID 19770486, 20106945, 27989131]; dexamethasone [PMID 25047013, 28628672]; dihydroxyacetone [PMID 32506039]; dinophysistoxin 1 [PMID 28939011]; disodium selenite [PMID 24383545]; dorsomorphin [PMID 27188386].
HSPA2 is affected by doxorubicin [PMID 29803840]; entinostat [PMID 26272509, 27188386]; fonofos [PMID 22847954]; formaldehyde [PMID 20655997]; genistein [PMID 20884965]; geraniol [PMID 27683099]; hydrogen peroxide [PMID 20044591]; hydroquinone [PMID 15452088]; indirubin-3'-monoxime [PMID 18958680]; indometacin [PMID 28628672]; iron dichloride [PMID 35984750]; isoprenaline [PMID 20211217, 24286936]; lipopolysaccharide [PMID 18958680, 22777745]; methyl methanesulfonate [PMID 23649840]; methylarsonous acid [PMID 24625837]; methylisothiazolinone [PMID 31629900]; nickel atom [PMID 24768652, 25583101]; ochratoxin A [PMID 29098329]; okadaic acid [PMID 28939011]; paracetamol [PMID 21420995]; paraquat [PMID 20883675]; parathion [PMID 22847954]; phorbol 13-acetate 12-myristate [PMID 18958680]; picoxystrobin [PMID 33512557]; potassium chromate [PMID 22714537].
HSPA2 is affected by propanal [PMID 26079696]; quartz [PMID 27917503]; quercetin [PMID 19207037]; rotenone [PMID 33512557]; silicon dioxide [PMID 23221170, 25351596, 27917503]; sodium arsenite [PMID 12760830, 15327774, 19826909, 22714537, 25266719, 34032870]; sulforaphane [PMID 31838189]; sunitinib [PMID 31533062]; temozolomide [PMID 31758290]; terbufos [PMID 22847954]; tert-butyl hydroperoxide [PMID 12419474, 15336504]; theophylline [PMID 16083514]; thiostrepton [PMID 22321511]; trichostatin A [PMID 24935251, 28542535]; triphenyltin analog [PMID 31634547]; troglitazone [PMID 19140230, 19631733]; urethane [PMID 28818685]; usnic acid [PMID 22777745]; valproic acid [PMID 19136453, 21427059, 23179753, 25192806, 25979313, 26272509 and 3 more]; zoledronic acid [PMID 28871336].